kahweol acetate
Homo sapiens, Comparative Toxicogenomics Database, MeSH C046438

Kahweol acetate affects the localization of protein:
- RELA (PMID 20403343)

Interactions in context:
- kahweol acetate inhibits the reaction [Tetradecanoylphorbol Acetate results in increased phosphorylation of AKT1 protein] (PMID 30590137)
- [TNFSF10 protein co-treated with kahweol acetate] results in decreased expression of BCL2 protein (PMID 20403343)
- [TNFSF10 protein co-treated with kahweol acetate] results in decreased expression of CASP3 protein (PMID 20403343)
- CFLAR protein inhibits the reaction [[TNFSF10 protein co-treated with kahweol acetate] results in increased activity of CASP8 protein] (PMID 20403343)
- [TNFSF10 protein co-treated with kahweol acetate] results in increased activity of CASP8 protein (PMID 20403343)
- [TNFSF10 protein co-treated with kahweol acetate] results in decreased expression of CFLAR protein (PMID 20403343)
- [4-methyl-N1-(3-phenylpropyl)benzene-1,2-diamine co-treated with kahweol acetate] inhibits the reaction [Tetradecanoylphorbol Acetate results in increased secretion of and results in increased activity of MMP9 protein] (PMID 30590137)
- [kahweol acetate co-treated with 2-(4-morpholinyl)-8-phenyl-4H-1-benzopyran-4-one] inhibits the reaction [Tetradecanoylphorbol Acetate results in increased secretion of and results in increased activity of MMP9 protein] (PMID 30590137)
- [kahweol acetate co-treated with pyrazolanthrone] inhibits the reaction [Tetradecanoylphorbol Acetate results in increased secretion of and results in increased activity of MMP9 protein] (PMID 30590137)
- [kahweol acetate co-treated with SB 203580] inhibits the reaction [Tetradecanoylphorbol Acetate results in increased secretion of and results in increased activity of MMP9 protein] (PMID 30590137)
- kahweol acetate inhibits the reaction [Tetradecanoylphorbol Acetate results in increased expression of MMP9 mRNA] (PMID 30590137)
- kahweol acetate inhibits the reaction [Tetradecanoylphorbol Acetate results in increased secretion of and results in increased activity of MMP9 protein] (PMID 30590137)
- kahweol acetate inhibits the reaction [Tetradecanoylphorbol Acetate results in decreased expression of NFKBIA protein] (PMID 30590137)
- pyrazolanthrone results in increased susceptibility to [[TNFSF10 protein co-treated with kahweol acetate] results in increased cleavage of PARP1 protein] (PMID 20403343)
- [TNFSF10 protein co-treated with kahweol acetate] results in increased cleavage of PARP1 protein (PMID 20403343)
- kahweol acetate inhibits the reaction [Tetradecanoylphorbol Acetate results in increased expression of RELA protein] (PMID 30590137)

Effects on cell and tissue processes:
- kahweol acetate inhibits the reaction [Tetradecanoylphorbol Acetate results in increased cellular metabolic process], in Connective Tissue, Cell Line, Tumor (PMID 30590137)
- kahweol acetate inhibits the reaction [Tetradecanoylphorbol Acetate results in increased wound healing, spreading of cells], in Connective Tissue, Cell Line, Tumor (PMID 30590137)
